2-Methylnaphthalene: biotransformation pathway (enviPath, EAWAG-BBD)

Methyl substituted naphthalenes raise great environmental and human health concern since they have been shown to be one of the most toxic components in the water soluble fraction of crude and fuel oils. This page describes the microbial degradation of 2-methylnaphthalene under aerobic conditions. An anaerobic 2-methylnaphthalene degradation pathway is presented elsewhere. A soil isolate, Pseudomonas putida CSV86 is able to grow using 1-and 2-Methylnaphthalene as the sole sources of carbon and energy ([http://www.ncbi.nlm.nih.gov/pubmed/8042906|Mahajan et al., 1994]). In the right-most pathway, the aromatic ring adjacent to the one bearing the methyl moiety is oxidized, resulting in the formation of methylsalicylates and methylcatechols. In the left-most pathway the methyl side chain is hydroxylated and further converted resulting in the formation of naphthoic acid. In addition to this, 2-hydroxymethylnaphthalene formed by the hydroxylation of the methyl group of 2-methylnaphthalene undergoes aromatic ring hydroxylation of the methyl group and the resultant dihydrodiol is further oxidized by a series of enzyme catalyzed reactions to form the end product 4-hydroxymethylcatechol ([http://www.ncbi.nlm.nih.gov/pubmed/8042906|Mahajan et al., 1994]). Other organisms able to degrade 2-Methylnaphthalene include Marinobacter sp. NCE312, Vibrio cyclotrophicus, Neptunomonas naphthovorans, Pseudomonas fluorescens LP6a, and Mycobacterium sp. Naphthalene dioxygenase, an enzyme in this pathway, is used in a biotechnological process to synthesize the blue jean dye indigo. This versatile enzyme has many other catalytic abilities, which are documented in a table of the Reactions of Naphthalene 1,2-dioxygenase.